Caption: Carotenoid biosynthetic pathway found in plants [reproduced from ()].
Paper: Nutritional Aspects of Phytoene and Phytofluene, Carotenoid Precursors to Lycopene. Nancy J. Engelmann, et al. Adv Nutr. 2011 Jan;2(1):51-61. PMC3042793, F1
Pathway figure: Carotenoid biosynthetic pathway found in plants [reproduced from ()]
